Ortholog: protein KIAA0825
KEGG ortholog K24554
Symbol: KIAA0825

## Diseases
  Postaxial polydactyly (H01852)

## Functional classification
  KEGG Orthology (KO) > Not Included in Pathway or Brite > Poorly characterized > General function prediction only

## Genes in model organisms
  Homo sapiens (human): KIAA0825
  Mus musculus (house mouse): 2210408I21Rik
  Drosophila melanogaster (fruit fly): CG14085
  Rattus norvegicus (rat): Kiaa0825
  Danio rerio (zebrafish): si:ch73-280o22.2

## References
  Hayat A et al. Identification of a novel biallelic missense variant in the KIAA0825 underlies postaxial polydactyly type A. Genomics 112:2729-2733 (2020) PMID:32147526
